Applications of the microphysiology systems database for experimental ADME-Tox and disease models †Electronic supplementary information (ESI) available. See DOI: 10.1039/c9lc01047e
Applications of the microphysiology systems database for experimental ADME-Tox and disease models †Electronic supplementary information (ESI) available. See DOI: 10.1039/c9lc01047e . Mark Schurdak, et al. Lab Chip. 2020 Apr 21;20(8):1472-1492. PMC7497411, F2

. Microphysiology Systems Database home page and workflow. The MPS-Db home page provides portals for study design, implementation and analysis. A) The study components section allows the user to review and compare MPS models, the devices used for the models, compounds and compound properties, and cells and cell sample properties for study design and interpretation. B) Study implementation using the selected components, involves configuring a set of MPS models, defining their treatments, and selecting the assays and methods to be used for interrogating the model. C) Data Analysis tools include reproducibility analysis, including intra-study, inter-study, and inter-center reproducibility, and flexible, user-defined graphing. At any point in the analysis, the selected data can be easily exported for additional analyses using other software tools. D) Computational modeling tools for PBPK, predictive modeling and pathway modeling are currently in development.

Possible Homo sapiens genes, matched automatically to the figure's text: STUB1
